OptFlux repository model iYali4: Pyruvate metabolism
Organism: Yarrowia lipolytica CLIB122
13 reactions and 15 genes.

reaction | equation | compartment | EC | gene rule | PMID
103: acetyl-CoA C-acetyltransferase | 2 acetyl-CoA_C23H38N7O17P3S <=> coenzyme A_C21H36N7O16P3S + acetoacetyl-CoA_C25H40N7O18P3S | cytoplasm | 2.3.1.9 | YALI0B08536g | -
104: acetyl-CoA C-acetyltransferase | 2 acetyl-CoA_C23H38N7O17P3S <=> coenzyme A_C21H36N7O16P3S + acetoacetyl-CoA_C25H40N7O18P3S | mitochondrion | 2.3.1.9 | YALI0E11099g | -
111: acetyl-CoA hydrolase | H2O_H2O + acetyl-CoA_C23H38N7O17P3S => H+_p+1 + coenzyme A_C21H36N7O16P3S + acetate_C2H4O2 | mitochondrion | 3.1.2.1 | YALI0E30965g | -
554: hydroxyacylglutathione hydrolase | H2O_H2O + (R)-S-lactoylglutathione_C13H21N3O8S => (R)-lactate_C3H6O3 + H+_p+1 + glutathione_C10H17N3O6S | mitochondrion | 3.1.2.6 | YALI0D06974g | -
2: (R)-lactate:ferricytochrome-c 2-oxidoreductase | 2 ferricytochrome c + (R)-lactate_C3H6O3 => 2 ferrocytochrome c + pyruvate_C3H4O3 | mitochondrion | 1.1.2.4 | YALI0E03212g and YALI0D09273g | -
718: malic enzyme (NADP) | NADP(+)_C21H28N7O17P3 + (S)-malate_C4H6O5 => pyruvate_C3H4O3 + carbon dioxide_CO2 + NADPH_C21H30N7O17P3 | mitochondrion | 1.1.1.38 | YALI0E18634g | -
1: (R)-lactate:ferricytochrome-c 2-oxidoreductase | (R)-lactate_C3H6O3 [cytoplasm] + 2 ferricytochrome c [mitochondrion] => 2 ferrocytochrome c [mitochondrion] + pyruvate_C3H4O3 [cytoplasm] | several | 1.1.2.4 | (YALI0D09273g and YALI0E03212g) or (YALI0C06446g) | -
959: pyruvate decarboxylase | pyruvate_C3H4O3 + H+_p+1 => carbon dioxide_CO2 + acetaldehyde_C2H4O | cytoplasm | 4.1.1.1 | YALI0D10131g | -
4: (S)-lactate:ferricytochrome-c 2-oxidoreductase | 2 ferricytochrome c [mitochondrion] + (S)-lactate_C3H6O3 [cytoplasm] => 2 ferrocytochrome c [mitochondrion] + pyruvate_C3H4O3 [cytoplasm] | several | 1.1.2.3 | YALI0E03212g and YALI0D09273g | -
553: hydroxyacylglutathione hydrolase | H2O_H2O + (R)-S-lactoylglutathione_C13H21N3O8S => (R)-lactate_C3H6O3 + H+_p+1 + glutathione_C10H17N3O6S | cytoplasm | 3.1.2.6 | YALI0D06974g | -
688: L-lactaldehyde:NADP+ 1-oxidoreductase | H+_p+1 + NADPH_C21H30N7O17P3 + methylglyoxal_C3H4O2 => NADP(+)_C21H28N7O17P3 + (S)-lactaldehyde_C3H6O2 | cytoplasm | 1.2.1.49 | YALI0D07634g or YALI0D07062g or YALI0D12386g or YALI0F09097g or YALI0F24937g | -
696: lactaldehyde dehydrogenase | H2O_H2O + NAD_C21H27N7O14P2 + (S)-lactaldehyde_C3H6O2 => (S)-lactate_C3H6O3 + 2 H+_p+1 + NADH_C21H29N7O14P2 | cytoplasm | 1.2.1.22 | - | -
697: lactoylglutathione lyase | methylglyoxal_C3H4O2 + glutathione_C10H17N3O6S => (R)-S-lactoylglutathione_C13H21N3O8S | cytoplasm | 4.4.1.5 | YALI0E24057g | -